Target: GRAP2+LAT+LCP2+VAV2
Organism: Homo sapiens
Identifier: complex of O43561_O75791_P52735_Q13094

Regulation collected from pathway and interaction resources:
1. Signalling regulators without a cited paper, each activates GRAP2+LAT+LCP2+VAV2: FYN, LCK, ZAP70 [KEGG-MEDICUS]